TFE3: pathway-derived functional interactions
Reactome functional interaction network. Organism: Homo sapiens.

- TFE3 acts on and is inhibited (-) by [activation, inhibition] MAX.
- TFE3 is functionally linked, without direction, to [same complex, shared input] E2F3, MITF, TFDP1, TFDP2.
- TFE3 is inhibited by (-) [inhibition, same complex, shared input] SMAD3, SMAD4.